Kinase or kinase group: MAP3K11 (mitogen-activated protein kinase kinase kinase 11)
Species: Homo sapiens
Database: Phospho.ELM

Substrates and sites (2):
- MAP2K4 (mitogen-activated protein kinase kinase 4): T261 SGQLVDSIAKTRDAGCRPYMA; PMID 11053428
- MAP3K11 (mitogen-activated protein kinase kinase kinase 11): T277 DFGLAREWHKTTQMSAAGTYA; S281 AREWHKTTQMSAAGTYAWMAP; PMID 11053428
